3-Chloro-D-alanine (cpd01713) in ModelSEED biochemistry

formula C3H6ClNO2, charge 0, mass 123.0; SMILES [NH3+][C@@H](CCl)C(=O)[O-]; InChIKey ASBJGPTTYPEMLP-REOHCLBHSA-N

Synonyms: (2R)-2-ammonio-3-chloropropanoate; (2R)-2-azaniumyl-3-chloropropanoate; 3-chloro-L-alanine; beta-chloro-L-alanine

KEGG C02634; MetaCyc CHLORALAN-CPD; ChEBI 58132

Consumed in:
- H2O + 3-Chloro-D-alanine <=> NH3 + Pyruvate + H+ (rxn00759, EC 4.5.1.2)
- H2O + 3-Chloro-D-alanine <=> NH3 + Pyruvate + H+ + Cl- (rxn05922, EC 4.5.1.2)
- Thioglycolate + 3-Chloro-D-alanine <=> H+ + Cl- + (L)-2-Amino-3-(carboxymethylthio)propionic acid (rxn27096, EC 4.5.1.5)